A KEGG BRITE hierarchy (part 9 of 11)

Cell surface molecules and ligands
      D12997 Lixudebart (USAN/INN)
    CLDN18 [HSA:51208] [KO:K06087]
      D11527 Zolbetuximab (USAN/INN)
      D12781 Osemitamab (USAN/INN)
      D13158 Spevatamig (USAN/INN)
      D13163 Sonesitatug (USAN/INN)
      D13164 Sonesitatug vedotin (USAN/INN)
    NECTIN4 [HSA:81607] [KO:K06593]
      D11525 Enfortumab vedotin (USAN)
      D11524 Enfortumab (USAN)
      D13314 Olaviztabart (USAN)
    CD200R [HSA:131450] [KO:K21668]
      D12603 Ucenprubart (USAN)
    KLRG1 [HSA:10219] [KO:K10076]
      D12825 Ulviprubart (USAN/INN)
    BTN1A1 [HSA:696] [KO:K06712]
      D13065 Nelmastobart (USAN/INN)

Transporters
ABC transporters
  ABCB (MDR/TAP) subfamily
    ABCB1 (CD243) [HSA:5243] [KO:K05658]
      D03128 Biricodar dicitrate (USAN)
      D03968 Elacridar hydrochloride (USAN)
      D06008 Tariquidar (USAN/INN)
      D06084 Tesmilifene hydrochloride (USAN)
      D06277 Valspodar (USAN/INN)
      D06387 Zosuquidar trihydrochloride (USAN)
      D11782 Encequidar (USAN/INN)
      D11783 Encequidar mesylate (USAN)
  ABCC subfamily
    ABCC8 (SUR1) [HSA:6833] [KO:K05032]
      D02427 Glibornuride (USAN/INN)
      D02425 Carbutamide (INN)
      D00335 Glipizide (USP/INN)
      D02430 Gliquidone (INN)
      D01599 Gliclazide (JP19/INN)
      D07117 Metahexamide (INN)
      D07118 Glisoxepide (INN)
      D00593 Glimepiride (JP19/USP/INN)
      D00219 Acetohexamide (JP19/USP/INN)
      D01799 Glyclopyramide (JAN/INN)
    ABCC8(SUR1)/KCNJ11(KIR6.2) [HSA:6833 3767] [KO:K05032 K05004]
      D00336 Glyburide (USP)
      D00271 Chlorpropamide (JP19/USP/INN)
      D00380 Tolbutamide (JAN/USP/INN)
      D06177 Tolbutamide sodium, sterile
      D00379 Tolazamide (JAN/USP/INN)
      D01356 Glymidine sodium (JAN/USAN/INN)
      D00594 Repaglinide (JAN/USP/INN)
      D01111 Nateglinide (JP19/USP/INN)
      D01854 Mitiglinide calcium hydrate (JP19)
      D01810 Nicorandil (JP19/USAN/INN)
      D00294 Diazoxide (JAN/USP/INN)
      D00418 Minoxidil (JAN/USP/INN)
      D05482 Pinacidil (USAN)
      D02385 Levcromakalim (USAN/INN)
      D04739 Linogliride (USAN/INN)
      D04740 Linogliride fumarate (USAN)
      D05114 Naminidil (USAN/INN)
      D12987 Diazoxide choline (USAN)
    ABCC9(SUR2)/KCNJ11(KIR6.2) [HSA:10060 3767] [KO:K05033 K05004]
      D01810 Nicorandil (JP19/USAN/INN)
      D05482 Pinacidil (USAN)
      D02385 Levcromakalim (USAN/INN)
      D05114 Naminidil (USAN/INN)
    CFTR (ABCC7) [HSA:1080] [KO:K05031]
      D03605 Crofelemer (USAN)
      D09916 Ivacaftor (USAN/INN)
      D10134 Lumacaftor (USAN/INN)
      D11041 Tezacaftor (USAN/INN)
      D11402 Olacaftor (USAN/INN)
      D11423 Deutivacaftor (USAN/INN)
      D11507 Elexacaftor (USAN)
      D11535 Bamocaftor (USAN)
      D11536 Bamocaftor potassium (USAN)
      D11682 Nesolicaftor (USAN)
      D11683 Posenacaftor (USAN)
      D11724 Galicaftor (USAN/INN)
      D12140 Navocaftor (USAN/INN)
      D12454 Icenticaftor (USAN/INN)
      D12718 Vanzacaftor (USAN/INN)
      D12719 Vanzacaftor calcium (USAN)
    CFTR* [HSA_VAR:1080v1] [HSA:1080] [KO:K05031]
      D10685 Lumacaftor and ivacaftor
      D11042 Tezacaftor and ivacaftor
      D11700 Elexacaftor, ivacaftor and tezacaftor
      D13024 Vanzacaftor, tezacaftor and deutivacaftor
  ABCD (ALD) subfamily
    ABCD1 (ALDP) [HSA:215] [KO:K05675]
      D12150 Elivaldogene autotemcel (USAN/INN)
Solute carrier family
  SLC5
    SLC5A1 (SGLT1) [HSA:6523] [KO:K14158]
      D10669 Sotagliflozin (USAN/INN)
    SLC5A2 (SGLT2) [HSA:6524] [KO:K14382]
      D08897 Dapagliflozin (JAN/USAN/INN)
      D09763 Dapagliflozin propanediol (USAN)
      D09592 Canagliflozin (USAN/INN)
      D10459 Empagliflozin (JAN/USAN/INN)
      D10313 Ertugliflozin (USAN/INN)
      D11043 Ertugliflozin pidolate
      D10196 Ipragliflozin (INN)
      D10200 Ipragliflozin L-proline (JAN)
      D10669 Sotagliflozin (USAN/INN)
      D10195 Luseogliflozin hydrate (JAN)
      D10865 Bexagliflozin (USAN)
      D13015 Enavogliflozin (INN)
      D06641 Sergliflozin etabonate (USAN)
      D09978 Tofogliflozin (USAN)
      D10055 Remogliflozin etabonate (USAN/INN)
  SLC6
    SLC6A1 (GAT1) [HSA:6529] [KO:K05034]
      D00332 Gabapentin (JAN/USP/INN)
      D09539 Gabapentin enacarbil (JAN/USAN/INN)
      D08588 Tiagabine (INN)
      D02097 Tiagabine hydrochloride (USP)
    SLC6A2 (NAT1) [HSA:6530] [KO:K05035]
      D05458 Phentermine (USAN/INN)
      D05459 Phentermine hydrochloride (USP)
      D07444 Amfepramone (INN)
      D03801 Diethylpropion hydrochloride (USP)
      D00367 Mazindol (JAN/USP/INN)
      D08513 Sibutramine (INN)
      D02571 Sibutramine hydrochloride (USP)
      D01304 Amezinium metilsulfate (JAN)
      D08030 Guanethidine (INN)
      D02237 Guanethidine sulfate (USAN)
      D04382 Guanethidine monosulfate (USP)
      D07875 Doxepin (INN)
      D00814 Doxepin hydrochloride (USP)
      D00110 Cocaine (USP)
      D02182 Cocaine hydrochloride (JP19/USP)
      D06007 Tapentadol (USAN/INN)
      D10199 Tapentadol hydrochloride (JAN)
      D07791 Desipramine (INN)
      D00812 Desipramine hydrochloride (JAN/USP)
      D08070 Imipramine (INN)
      D00815 Imipramine hydrochloride (JP19/USP)
      D08071 Imipramine pamoate (USP)
      D07727 Clomipramine (INN)
      D00811 Clomipramine hydrochloride (JP19/USP)
      D00394 Trimipramine (USAN/INN)
      D02408 Trimipramine maleate (JAN/USP)
      D08140 Lofepramine (INN)
      D01285 Lofepramine hydrochloride (JAN/USAN)
      D07448 Amitriptyline (INN)
      D00809 Amitriptyline hydrochloride (JP19/USP)
      D08288 Nortriptyline (INN)
      D00816 Nortriptyline hydrochloride (JP19/USP/INN)
      D08447 Protriptyline (INN)
      D00484 Protriptyline hydrochloride (USP)
      D07872 Dosulepin (INN)
      D01546 Dothiepin hydrochloride (USAN)
      D00228 Amoxapine (JP19/USP/INN)
      D02566 Maprotiline (USAN)
      D00818 Maprotiline hydrochloride (JP19/USP)
      D05200 Nomifensine maleate (USAN)
      D08673 Viloxazine (INN)
      D02572 Viloxazine hydrochloride (USAN)
      D07591 Bupropion (INN)
      D00817 Bupropion hydrochloride (JAN/USP)
      D07938 Bupropion hydrobromide (USAN)
      D08670 Venlafaxine (INN)
      D00821 Venlafaxine hydrochloride (JAN/USP)
      D12403 Venlafaxine besylate monohydrate
      D08222 Milnacipran (INN)
      D01107 Milnacipran hydrochloride (JAN/USAN)
      D08472 Reboxetine (INN)
      D02573 Reboxetine mesylate (USAN)
      D07880 Duloxetine (INN)
      D01179 Duloxetine hydrochloride (JAN/USP)
      D07793 Desvenlafaxine (INN)
      D02570 Desvenlafaxine succinate (USAN)
      D11619 Desvenlafaxine succinate anhydrous
      D10072 Levomilnacipran (USAN/INN)
      D10133 Levomilnacipran hydrochloride (USAN)
      D07445 Amfetamine (INN)
      D02074 Amphetamine sulfate (USP)
      D11622 Amphetamine aspartate monohydrate
      D03740 Dextroamphetamine (USAN)
      D02078 Dextroamphetamine sulfate (USP)
      D08187 Metamfetamine (INN)
      D02242 Methamphetamine hydrochloride (JP19/USP)
      D04999 Methylphenidate (USAN/INN)
      D01296 Methylphenidate hydrochloride (JAN/USP)
      D07473 Atomoxetine (USP/INN)
      D02574 Atomoxetine hydrochloride (JAN/USP)
      D07806 Dexmethylphenidate (INN)
      D03721 Dexmethylphenidate hydrochloride (USAN)
      D08130 Lisdexamfetamine (INN)
      D04747 Lisdexamfetamine dimesylate (USAN)
      D11315 Solriamfetol (USAN)
      D11328 Solriamfetol hydrochloride (USAN)
      D02080 Phendimetrazine tartrate (USP)
      D02170 Indeloxazine hydrochloride (JAN/USAN)
      D02704 Tampramine fumarate (USAN)
      D03491 Cidoxepin hydrochloride (USAN)
      D04473 Hydroxyamphetamine hydrobromide (USP)
      D04781 Lortalamine (USAN/INN)
      D05119 Napamezole hydrochloride (USAN)
      D05120 Napitane mesylate (USAN)
      D05173 Nisoxetine (USAN/INN)
      D05284 Oxaprotiline hydrochloride (USAN)
      D05454 Phenmetrazine hydrochloride (USP)
      D05663 Pyrovalerone hydrochloride (USAN)
      D05692 Radafaxine hydrochloride (USAN)
      D05997 Talopram hydrochloride (USAN)
      D06004 Tandamine hydrochloride (USAN)
      D07334 Imipraminoxide (INN)
      D07449 Amitriptylinoxide (INN)
      D07514 Benzfetamine (INN)
      D07515 Benzfetamine hydrochloride
      D08072 Imipraminoxide hydrochloride
      D08077 Indeloxazine (INN)
      D08347 Phendimetrazine (INN)
      D08348 Phendimetrazine hydrochloride
      D09340 Esreboxetine (USAN/INN)
      D09341 Esreboxetine succinate (USAN)
      D09890 Edivoxetine (USAN/INN)
      D09891 Edivoxetine hydrochloride (USAN)
      D10088 Amitifadine (USAN)
      D10089 Amitifadine hydrochloride (USAN)
      D10443 Liafensine (USAN/INN)
      D10697 Centanafadine (USAN/INN)
      D10698 Centanafadine hydrochloride (USAN)
      D10700 Dasotraline (USAN/INN)
      D10870 Dasotraline hydrochloride (USAN)
      D11172 Midomafetamine (USAN/INN)
      D11623 Dextroamphetamine saccharate
      D11688 Ampreloxetine (USAN/INN)
      D11689 Ampreloxetine hydrochloride (USAN)
      D11940 Toludesvenlafaxine (USAN/INN)
      D11941 Toludesvenlafaxine hydrochloride (USAN)
      D12715 Tenamfetamine (INN)
      D12937 Midomafetamine hydrochloride (USAN)
    SLC6A3 (DAT1) [HSA:6531] [KO:K05036]
      D05458 Phentermine (USAN/INN)
      D05459 Phentermine hydrochloride (USP)
      D07444 Amfepramone (INN)
      D03801 Diethylpropion hydrochloride (USP)
      D00367 Mazindol (JAN/USP/INN)
      D08513 Sibutramine (INN)
      D02571 Sibutramine hydrochloride (USP)
      D00110 Cocaine (USP)
      D02182 Cocaine hydrochloride (JP19/USP)
      D07591 Bupropion (INN)
      D00817 Bupropion hydrochloride (JAN/USP)
      D07938 Bupropion hydrobromide (USAN)
      D07445 Amfetamine (INN)
      D02074 Amphetamine sulfate (USP)
      D11622 Amphetamine aspartate monohydrate
      D03740 Dextroamphetamine (USAN)
      D02078 Dextroamphetamine sulfate (USP)
      D08187 Metamfetamine (INN)
      D02242 Methamphetamine hydrochloride (JP19/USP)
      D04999 Methylphenidate (USAN/INN)
      D01296 Methylphenidate hydrochloride (JAN/USP)
      D07806 Dexmethylphenidate (INN)
      D03721 Dexmethylphenidate hydrochloride (USAN)
      D08130 Lisdexamfetamine (INN)
      D04747 Lisdexamfetamine dimesylate (USAN)
      D03215 Armodafinil (USAN/INN)
      D11315 Solriamfetol (USAN)
      D11328 Solriamfetol hydrochloride (USAN)
      D10014 Ioflupane I 123 (USAN)
      D02897 Amfonelic acid (USAN)
      D03153 Brasofensine maleate (USAN)
      D05119 Napamezole hydrochloride (USAN)
      D05454 Phenmetrazine hydrochloride (USP)
      D05663 Pyrovalerone hydrochloride (USAN)
      D05692 Radafaxine hydrochloride (USAN)
      D07514 Benzfetamine (INN)
      D07515 Benzfetamine hydrochloride
      D10088 Amitifadine (USAN)
      D10089 Amitifadine hydrochloride (USAN)
      D10697 Centanafadine (USAN/INN)
      D10698 Centanafadine hydrochloride (USAN)
      D10700 Dasotraline (USAN/INN)
      D10870 Dasotraline hydrochloride (USAN)
      D11172 Midomafetamine (USAN/INN)
      D11623 Dextroamphetamine saccharate
      D12715 Tenamfetamine (INN)
      D12716 Mesocarb (INN)
      D12937 Midomafetamine hydrochloride (USAN)
    SLC6A4 (HTT) [HSA:6532] [KO:K05037]
      D05458 Phentermine (USAN/INN)
      D05459 Phentermine hydrochloride (USP)
      D07945 Fenfluramine (INN)
      D04148 Fenfluramine hydrochloride (JAN/USAN)
      D07805 Dexfenfluramine (INN)
      D03713 Dexfenfluramine hydrochloride (USAN)
      D00367 Mazindol (JAN/USP/INN)
      D08513 Sibutramine (INN)
      D02571 Sibutramine hydrochloride (USP)
      D07875 Doxepin (INN)
      D00814 Doxepin hydrochloride (USP)
      D03649 Dapoxetine hydrochloride (USAN)
      D00110 Cocaine (USP)
      D02182 Cocaine hydrochloride (JP19/USP)
      D07791 Desipramine (INN)
      D00812 Desipramine hydrochloride (JAN/USP)
      D08070 Imipramine (INN)
      D00815 Imipramine hydrochloride (JP19/USP)
      D08071 Imipramine pamoate (USP)
      D07727 Clomipramine (INN)
      D00811 Clomipramine hydrochloride (JP19/USP)
      D00394 Trimipramine (USAN/INN)
      D02408 Trimipramine maleate (JAN/USP)
      D08140 Lofepramine (INN)
      D01285 Lofepramine hydrochloride (JAN/USAN)
      D07448 Amitriptyline (INN)
      D00809 Amitriptyline hydrochloride (JP19/USP)
      D08288 Nortriptyline (INN)
      D00816 Nortriptyline hydrochloride (JP19/USP/INN)
      D08447 Protriptyline (INN)
      D00484 Protriptyline hydrochloride (USP)
      D07872 Dosulepin (INN)
      D01546 Dothiepin hydrochloride (USAN)
      D00228 Amoxapine (JP19/USP/INN)
      D00326 Fluoxetine (USAN/INN)
      D00823 Fluoxetine hydrochloride (JAN/USP)
      D07704 Citalopram (USP/INN)
      D00822 Citalopram hydrobromide (USP)
      D07705 Citalopram hydrochloride
      D02362 Paroxetine (USP/INN)
      D02260 Paroxetine hydrochloride hemihydrate (USP)
      D05374 Paroxetine hydrochloride (USP)
      D05375 Paroxetine mesylate (USAN)
      D02360 Sertraline (INN)
      D00825 Sertraline hydrochloride (JAN/USP)
      D02787 Alaproclate (USAN/INN)
      D07984 Fluvoxamine (INN)
      D00824 Fluvoxamine maleate (JP19/USP)
      D07913 Escitalopram (INN)
      D02567 Escitalopram oxalate (JAN/USP)
      D08626 Trazodone (INN)
      D00820 Trazodone hydrochloride (JAN/USP)
      D08670 Venlafaxine (INN)
      D00821 Venlafaxine hydrochloride (JAN/USP)
      D12403 Venlafaxine besylate monohydrate
      D08222 Milnacipran (INN)
      D01107 Milnacipran hydrochloride (JAN/USAN)
      D07880 Duloxetine (INN)
      D01179 Duloxetine hydrochloride (JAN/USP)
      D07793 Desvenlafaxine (INN)
      D02570 Desvenlafaxine succinate (USAN)
      D11619 Desvenlafaxine succinate anhydrous
      D09698 Vilazodone (USAN/INN)
      D09699 Vilazodone hydrochloride (USAN)
      D10184 Vortioxetine (USAN)
      D10185 Vortioxetine hydrobromide (JAN/USAN)
      D12544 Vortioxetine hemihydrobromide (USAN)
      D10072 Levomilnacipran (USAN/INN)
      D10133 Levomilnacipran hydrochloride (USAN)
      D08187 Metamfetamine (INN)
      D02242 Methamphetamine hydrochloride (JP19/USP)
      D07806 Dexmethylphenidate (INN)
      D03721 Dexmethylphenidate hydrochloride (USAN)
      D02170 Indeloxazine hydrochloride (JAN/USAN)
      D03491 Cidoxepin hydrochloride (USAN)
      D04788 Lubazodone hydrochloride (USAN)
      D05491 Pirandamine hydrochloride (USAN)
      D07334 Imipraminoxide (INN)
      D07449 Amitriptylinoxide (INN)
      D08072 Imipraminoxide hydrochloride
      D08077 Indeloxazine (INN)
      D10088 Amitifadine (USAN)
      D10089 Amitifadine hydrochloride (USAN)
      D10443 Liafensine (USAN/INN)
      D10697 Centanafadine (USAN/INN)
      D10698 Centanafadine hydrochloride (USAN)
      D11172 Midomafetamine (USAN/INN)
      D11688 Ampreloxetine (USAN/INN)
      D11689 Ampreloxetine hydrochloride (USAN)
      D11940 Toludesvenlafaxine (USAN/INN)
      D11941 Toludesvenlafaxine hydrochloride (USAN)
      D12715 Tenamfetamine (INN)
      D12937 Midomafetamine hydrochloride (USAN)
    SLC6A8 [HSA:6535] [KO:K05041]
      D12779 Ompenaclid (USAN/INN)
      D12780 Ompenaclid succinate (USAN)
    SLC6A9 (GLYT1) [HSA:6536] [KO:K05038]
      D10186 Bitopertin (JAN/USAN/INN)
      D12527 Iclepertin (JAN/USAN/INN)
    SLC6A19 [HSA:340024] [KO:K05334]
      D13149 Repinatrabit (USAN/INN)
  SLC7
    SLC7A5 (LAT1) [HSA:8140] [KO:K13780]
      D12443 Nanvuranlat hydrochloride hydrate (JAN)
  SLC9
    SLC9A1 (NHE1) [HSA:6548] [KO:K05742]
      D03406 Cariporide mesylate (USAN)
      D09036 Zoniporide mesylate (INN/USAN)
    SLC9A3 (NHE3) [HSA:6550] [KO:K12040]
      D11652 Tenapanor (USAN/INN)
      D11653 Tenapanor hydrochloride (JAN/USAN)
  SLC10
    SLC10A [HSA:6554 6555 8273 347051 201780 345274 84068] [KO:K14341 K14342 K14343 K14344 K14346 K14347]
      D10951 Maralixibat (USAN)
    SLC10A2 (ASBT, IBAT) [HSA:6555] [KO:K14342]
      D10952 Maralixibat chloride (JAN/USAN/INN)
      D11716 Odevixibat (USAN)
      D13092 Odevixibat hydrate (JAN)
      D11539 Linerixibat (JAN/USAN)
      D10796 Elobixibat (USAN/INN)
      D10795 Elobixibat hydrate (JAN)
  SLC12
    SLC12A1 (NKCC2) [HSA:6557] [KO:K14425]
      D00654 Hydroflumethiazide (JAN/USP/INN)
      D00658 Trichlormethiazide (JP19/USP/INN)
      D00656 Methyclothiazide (JAN/USP/INN)
      D00461 Quinethazone (JAN/INN)
      D00272 Chlorthalidone (USP)
      D00331 Furosemide (JP19/USP/INN)
      D07999 Sodium furosemide
      D08001 Furosemide diolamine
      D00247 Bumetanide (JP19/USP/INN)
      D01634 Piretanide (JAN/USAN/INN)
      D00382 Torsemide (USP)
      D08619 Torasemide sodium
      D00313 Ethacrynic acid (USP)
      D04079 Ethacrynate sodium (USP)
      D02386 Ticrynafen (USAN)
      D05093 Muzolimine (USAN/INN)
      D04111 Etozolin (USAN/INN)
      D01323 Azosemide (JP19/USAN/INN)
      D02453 Flumethiazide (INN)
      D09772 Alilusem potassium (JAN)
    SLC12A2 (NKCC1) [HSA:6558] [KO:K10951]
      D00331 Furosemide (JP19/USP/INN)
      D07999 Sodium furosemide
      D08001 Furosemide diolamine
      D00247 Bumetanide (JP19/USP/INN)
      D01634 Piretanide (JAN/USAN/INN)
      D00382 Torsemide (USP)
      D08619 Torasemide sodium
      D00313 Ethacrynic acid (USP)
      D04079 Ethacrynate sodium (USP)
      D02386 Ticrynafen (USAN)
      D05093 Muzolimine (USAN/INN)
      D04111 Etozolin (USAN/INN)
      D01323 Azosemide (JP19/USAN/INN)
      D09772 Alilusem potassium (JAN)
    SLC12A3 (TSC) [HSA:6559] [KO:K14426]
      D00650 Bendroflumethiazide (JAN/USP/INN)
      D00654 Hydroflumethiazide (JAN/USP/INN)
      D00340 Hydrochlorothiazide (JP19/USP/INN)
      D00519 Chlorothiazide (JAN/USP/INN)
      D03471 Chlorothiazide sodium (USP)
      D00657 Polythiazide (JAN/USAN/INN)
      D00658 Trichlormethiazide (JP19/USP/INN)
      D00656 Methyclothiazide (JAN/USP/INN)
      D00461 Quinethazone (JAN/INN)
      D00272 Chlorthalidone (USP)
      D01877 Mefruside (JP19/USAN/INN)
      D00431 Metolazone (JAN/USP/INN)
      D01605 Meticrane (JP19/INN)
      D00345 Indapamide (JP19/USP)
      D06401 Indapamide hydrate
      D00651 Benzthiazide (JAN/INN)
      D01241 Penflutizide (JAN/INN)
      D01246 Benzylhydrochlorothiazide (JAN)
      D01895 Tripamide (JAN/USAN/INN)
      D02453 Flumethiazide (INN)
    SLC12A4 [HSA:6560] [KO:K14427]
      D00247 Bumetanide (JP19/USP/INN)
  SLC18
    SLC18A1 (VMAT1) [HSA:6570] [KO:K08155]
      D00197 Reserpine (JP19/USP/INN)
      D08187 Metamfetamine (INN)
      D02242 Methamphetamine hydrochloride (JP19/USP)
      D10170 Tedatioxetine (USAN)
      D10171 Tedatioxetine hydrobromide (USAN)
    SLC18A2 (VMAT2) [HSA:6571] [KO:K08155]
      D07097 Isometheptene mucate (USP)
      D00197 Reserpine (JP19/USP/INN)
      D07445 Amfetamine (INN)
      D02074 Amphetamine sulfate (USP)
      D11622 Amphetamine aspartate monohydrate
      D03740 Dextroamphetamine (USAN)
      D02078 Dextroamphetamine sulfate (USP)
      D08187 Metamfetamine (INN)
      D02242 Methamphetamine hydrochloride (JP19/USP)
      D08575 Tetrabenazine (JAN/INN)
      D10675 Valbenazine (USAN/INN)
      D10999 Valbenazine tosylate (USAN)
      D10701 Deutetrabenazine (USAN/INN)
      D07514 Benzfetamine (INN)
      D07515 Benzfetamine hydrochloride
      D10170 Tedatioxetine (USAN)
      D10171 Tedatioxetine hydrobromide (USAN)
      D11172 Midomafetamine (USAN/INN)
      D11623 Dextroamphetamine saccharate
      D12937 Midomafetamine hydrochloride (USAN)
  SLC22
    SLC22A11 (OAT4) [HSA:55867] [KO:K08207]
      D09921 Lesinurad (USAN/INN)
      D09922 Lesinurad sodium (USAN)
    SLC22A12 (URAT1) [HSA:116085] [KO:K08208]
      D01056 Benzbromarone (JP19/USAN/INN)
      D09921 Lesinurad (USAN/INN)
      D09922 Lesinurad sodium (USAN)
      D11071 Dotinurad (JAN/INN)
      D11129 Verinurad (USAN/INN)
      D13063 Pozdeutinurad (USAN/INN)
  SLC29
    SLC29A1 (ENT1) [HSA:2030] [KO:K15014]
      D07843 Dilazep (INN)
      D02631 Dilazep dihydrochloride hydrate (JP19)
      D03906 Draflazine (USAN/INN)
    SLC29A2 (ENT2) [HSA:3177] [KO:K15014]
      D11828 Clervonafusp alfa (USAN/INN)
  SLC34
    SLC34A2 [HSA:10568] [KO:K14683]
      D11237 Lifastuzumab (USAN)
      D11238 Lifastuzumab vedotin (USAN/INN)
  SLC40
    SLC40A1 (FPN1, IREG1) [HSA:30061] [KO:K14685]
      D12289 Vamifeport (USAN/INN)
      D12290 Vamifeport trihydrochloride (USAN)
Major facilitator superfamily
  VNT family
    SV2 [HSA:9900 9899 22987] [KO:K06258]
      D11842 Padsevonil (JAN/USAN)
    SV2A [HSA:9900] [KO:K06258]
      D00709 Levetiracetam (JP19/USP/INN)
      D08879 Brivaracetam (JAN/USAN/INN)
      D01914 Piracetam (JAN/USAN/INN)
      D05817 Seletracetam (USAN/INN)
      D13077 Plosaracetam (USAN/INN)
Other transporters
  Pores and channels (TC:1)
    MS4A2 (FCER1B, IGHER) [HSA:2206] [KO:K08090]
      D13316 Ozureprubart (USAN/INN)
    CETP [HSA:1071] [KO:K16835]
      D05255 Omega-3-acid ethyl esters (USP)
      D06195 Torcetrapib (USAN/INN)
      D08855 Anacetrapib (JAN/USAN)
      D09708 Dalcetrapib (USAN/INN)
      D10121 Evacetrapib (USAN)
      D12900 Obicetrapib (USAN/INN)
      D12901 Obicetrapib calcium (USAN)
  Auxiliary transport proteins (TC:8.A)
    SIGMAR1 [HSA:10280] [KO:K20719]
      D07945 Fenfluramine (INN)
      D04148 Fenfluramine hydrochloride (JAN/USAN)
      D07316 Captodiame (BAN)
      D08297 Opipramol (INN)
      D01477 Opipramol hydrochloride (JAN/USAN)
      D11383 Blarcamesine (USAN/INN)
      D11549 Blarcamesine hydrochloride (USAN)
      D03742 Dextromethorphan (USP)
      D00848 Dextromethorphan hydrobromide (USP)
      D03744 Dextromethorphan polistirex (USAN)
      D02684 Rimcazole hydrochloride (USAN)
      D02688 Tiospirone hydrochloride (USAN)
      D04502 Igmesine hydrochloride (USAN)
    KLB [HSA:152831] [KO:K22404]
      D12490 Fazpilodemab (USAN/INN)
  Others
    XPO1 [HSA:7514] [KO:K14290]
      D11222 Selinexor (USAN/INN)
      D11223 Verdinexor (USAN/INN)
      D11499 Eltanexor (USAN/INN)
    TTR [HSA:7276] [KO:K20731]
      D11972 Acoramidis (USAN)
      D11973 Acoramidis hydrochloride (JAN/USAN)
      D09673 Tafamidis (JAN/USAN/INN)
      D09674 Tafamidis meglumine (JAN/USAN)
      D11116 Patisiran (USAN/INN)
      D10794 Patisiran sodium (JAN)
      D10940 Inotersen (USAN/INN)
      D10941 Inotersen sodium (USAN)
      D11917 Vutrisiran (USAN/INN)
      D11916 Vutrisiran sodium (JAN)
      D12754 Eplontersen sodium (JAN/USAN)
      D13140 Coramitug (USAN/INN)
      D13260 Cliramitug (USAN/INN)
    FOLR [HSA:2348 2350 2352] [KO:K13649]
      D10434 Vintafolide (USAN/INN)
      D12249 Pafolacianine (USAN/INN)
      D12250 Pafolacianine sodium (USAN)
    FOLR1 [HSA:2348] [KO:K13649]
      D10954 Mirvetuximab soravtansine (USAN/INN)
      D09343 Farletuzumab (USAN)
      D10953 Mirvetuximab (USAN/INN)
      D12183 Farletuzumab ecteribulin (USAN)
      D12880 Pasifolate exatecan (USAN)
      D13208 Torvutatug (USAN/INN)
      D13289 Torvutatug samrotecan (USAN/INN)
      D13302 Sofetabart (USAN)
      D13322 Rinatabart (USAN/INN)
      D13343 Opugotamig (USAN/INN)
    NPC1L1 [HSA:29881] [KO:K14461]
      D01966 Ezetimibe (JAN/USP/INN)

Enzymes
Oxidoreductases (EC1)
  Dehydrogenases [EC:1.1.1.-]
    ADH [HSA:124 125 126] [KO:K13951]
      D00707 Fomepizole (JAN/USAN/INN)
    AKR1B1 [HSA:231] [KO:K00011]
      D02323 Tolrestat (USAN/INN)
      D12384 Govorestat (USAN/INN)
      D01688 Epalrestat (JP19/INN)
      D01715 Risarestat (INN)
      D01842 Fidarestat (JAN/INN)
      D02328 Zopolrestat (USAN/INN)
      D02835 Alrestatin sodium (USAN)
      D03803 Lidorestat (USAN)
      D03805 Minalrestat (USAN/INN)
      D03806 Ponalrestat (USAN/INN)
      D03807 Zenarestat (USAN/INN)
      D05893 Sorbinil (USAN/INN)
      D06403 Ranirestat (JAN/INN)
      D12390 Caficrestat (USAN/INN)
    LDHA [HSA:3939] [KO:K00016]
      D12723 Nedosiran sodium (USAN)
    HMGCR [HSA:3156] [KO:K00021]
      D00434 Simvastatin (JP19/USP/INN)
      D00359 Lovastatin (USP/INN)
      D08410 Pravastatin (INN)
      D00893 Pravastatin sodium (JP19/USP)
      D07983 Fluvastatin (INN)
      D00892 Fluvastatin sodium (JAN/USP)
      D07474 Atorvastatin (INN)
      D00887 Atorvastatin calcium anhydorous
      D02258 Atorvastatin calcium (USP)
      D11095 Atorvastatin calcium propylene glycol solvate
      D07661 Cerivastatin (INN)
      D00889 Cerivastatin sodium (JAN/USAN)
      D08492 Rosuvastatin (INN)
      D01915 Rosuvastatin calcium (JP19/USP)
      D01862 Pitavastatin calcium (JAN)
      D10568 Pitavastatin calcium hydrate (JP19)
      D11092 Pitavastatin magnesium
      D03601 Crilvastatin (USAN/INN)
      D03643 Dalvastatin (USAN/INN)
      D03816 Tenivastatin calcium (USAN)
    IDH [HSA:3417 3418] [KO:K00031]
      D11834 Vorasidenib (USAN/INN)
      D11835 Vorasidenib citrate (USAN)
    IDH1 [HSA:3417] [KO:K00031]
      D12708 Crelosidenib (USAN)
      D12717 Crelosidenib gentisate (USAN)
    IDH1* [HSA_VAR:3417v1] [HSA:3417] [KO:K00031]
      D11090 Ivosidenib (JAN/USAN/INN)
      D12483 Olutasidenib (JAN/USAN/INN)
    IDH2 [HSA:3418] [KO:K00031]
      D10901 Enasidenib (USAN/INN)
    IDH2* [HSA_VAR:3418v1] [HSA:3418] [KO:K00031]
      D11044 Enasidenib mesylate (USAN)
    HSD3B [HSA:3283 3284] [KO:K00070]
      D01180 Trilostane (JAN/USAN)
      D04035 Epostane (USAN/INN)
    HSD11B1 [HSA:3290] [KO:K15680]
      D07615 Carbenoxolone (INN)
      D01899 Carbenoxolone sodium (JAN/USAN)
      D00156 Glycyrrhetinic acid (JAN)
      D02028 Diammonium glycyrrhizinate (JAN)
      D02264 Dipotassium glycyrrhizinate (JAN)
      D04987 Monoammonium glycyrrhizinate (JAN)
      D12948 Clofutriben (USAN/INN)
      D13200 Emestedastat (USAN/INN)
    HSD17B1 [HSA:3292] [KO:K00044]
      D13078 Linustedastat (USAN/INN)
    IMPDH [HSA:3614 3615] [KO:K00088]
      D06130 Tiazofurin (USAN)
      D05096 Mycophenolic acid (USAN/INN)
      D00752 Mycophenolate mofetil (JAN/USP)
      D05094 Mycophenolate mofetil hydrochloride (USAN)
      D05095 Mycophenolate sodium (USP)
      D01392 Mizoribine (JP19/INN)
      D04936 Merimepodib (USAN/INN)
  Oxidases [EC:1.1.3.-]
    HAO1 [HSA:54363] [KO:K11517]
      D11925 Lumasiran (USAN/INN)
      D11926 Lumasiran sodium
  Dehydrogenases [EC:1.2.1.-]
    ALDH [HSA:217 219 224] [KO:K00128]
      D00131 Disulfiram (JP19/USP/INN)
      D00123 Cyanamide (JP19)
    GAPDH [HSA:2597] [KO:K00134]
      D12792 Misetionamide (USAN/INN)
    SSADH [HSA:7915] [KO:K00139]
      D00399 Valproic acid (USP)
      D00304 Divalproex sodium (USP)
      D00710 Valproate sodium (USAN)
      D08667 Calcium valproate
  Dehydrogenases [EC:1.3.-.-]
    DPYD [HSA:1806] [KO:K00207]
      D01846 Gimeracil (JAN/INN)
      D03998 Eniluracil (USAN/INN)
    SRD5A1 [HSA:6715] [KO:K12343]
      D03820 Dutasteride (JAN/USP/INN)
      D01134 Epristeride (JAN/USAN/INN)
      D03107 Bexlosteride (USAN/INN)
      D04498 Idronoxil (USAN/INN)
      D04646 Izonsteride (USAN/INN)
      D07121 Alfatradiol (INN)
    SRD5A2 [HSA:6716] [KO:K12344]
      D00321 Finasteride (JAN/USP/INN)
      D03820 Dutasteride (JAN/USP/INN)
      D04066 Estramustine (USAN/INN)
      D02398 Estramustine phosphate sodium (USAN)
      D06397 Estramustine phosphate sodium hydrate (JAN)
      D01134 Epristeride (JAN/USAN/INN)
      D04498 Idronoxil (USAN/INN)
      D04646 Izonsteride (USAN/INN)
      D07121 Alfatradiol (INN)
    SRD5A3 [HSA:79644] [KO:K12345]
      D04498 Idronoxil (USAN/INN)
    DHODH [HSA:1723] [KO:K00254]
      D00749 Leflunomide (JAN/USP/INN)
      D10172 Teriflunomide (USAN)
      D03154 Brequinar sodium (USAN)
      D11890 Emvododstat (USAN)
      D13127 Vidofludimus (USAN/INN)
      D13128 Vidofludimus calcium (USAN)
  Amine oxidases [EC:1.4.3.-]
    DAO [HSA:1610] [KO:K00273]
      D11981 Luvadaxistat (USAN/INN)
    MAO [HSA:4128 4129] [KO:K00274]
      D05458 Phentermine (USAN/INN)
      D05459 Phentermine hydrochloride (USP)
      D08453 Pargyline (INN)
      D02564 Pargyline hydrochloride (USAN)
      D02580 Isocarboxazid (INN)
      D07337 Nialamide (INN)
      D08349 Phenelzine (BAN)
      D00505 Phenelzine sulfate (USP)
      D08625 Tranylcypromine (INN)
      D00826 Tranylcypromine sulfate (USP)
      D02579 Iproniazid (INN)
      D08085 Iproniazid phosphate
      D07338 Iproclozide (INN)
      D01888 Safrazine hydrochloride (JAN)
      D03239 Ladostigil tartrate (USAN)
      D03409 Caroxazone (USAN/INN)
      D04092 Etryptamine acetate (USAN)
    MAOA [HSA:4128] [KO:K00274]
      D02561 Moclobemide (USAN/INN)
      D02559 Toloxatone (INN)
      D05039 Minaprine (USAN/INN)
      D05040 Minaprine hydrochloride (USAN)
      D02560 Brofaromine (INN)
      D02563 Befloxatone (INN)
      D02581 Cimoxatone (INN)
      D03248 Clorgiline (INN)
      D08392 Pirlindole (INN)
      D08393 Pirlindole hydrochloride
    MAOB [HSA:4129] [KO:K00274]
      D03731 Selegiline (USAN/INN)
      D00785 Selegiline hydrochloride (JAN/USP)
      D08469 Rasagiline (USAN/INN)
      D02562 Rasagiline mesylate (USAN)
      D10829 Rasagiline tartrate
      D10158 Safinamide (USAN/INN)
      D10191 Safinamide mesylate (USAN)
      D01097 Lazabemide hydrochloride (JAN/USAN)
      D03733 Mofegiline hydrochloride (USAN)
      D04681 Lazabemide (USAN/INN)
      D05033 Milacemide hydrochloride (USAN)
      D11224 Sembragiline (USAN/INN)
    LOX [HSA:4015] [KO:K00277]
      D13190 Amsulostat (USAN/INN)
      D13191 Amsulostat hydrochloride (USAN)
    AOC3 [HSA:8639] [KO:K00276]
      D08044 Hydralazine (INN)
      D04458 Hydralazine polistirex (USAN)
    AOC1 (DAO) [HSA:26] [KO:K11182]
      D05479 Pimagedine hydrochloride (USAN)
  Dihydrofolate reductase [EC:1.5.1.3]
    DHFR [HSA:1719 200895] [KO:K00287]
      D00142 Methotrexate (JP19/USP/INN)
      D02115 Methotrexate sodium
      D07472 Pemetrexed (INN)
      D03828 Pemetrexed disodium (USAN)
      D06503 Pemetrexed sodium hydrate (JAN)
      D10596 Pemetrexed sodium hemipentahydrate (JAN)
      D11352 Pemetrexed tromethamine (USAN)
      D13147 Pemetrexed dipotassium heptahydrate
      D05589 Pralatrexate (JAN/USAN/INN)
      D06238 Trimetrexate (USAN/INN)
      D06239 Trimetrexate glucuronate (USAN)
      D03942 Edatrexate (USAN/INN)
      D05500 Piritrexim isethionate (USAN)
      D05999 Talotrexin ammonium (USAN)
  NAD(P)H dehydrogenase [EC:1.6.5.2]
    NQO1 [HSA:1728] [KO:K00355]
      D08682 Warfarin (INN)
      D00564 Warfarin sodium (USP)
      D01280 Warfarin potassium (JP19)
      D07064 Acenocoumarol (INN)
      D13299 Napazimone (USAN/INN)
  Peroxidase [EC:1.11.1.-]
    TPO [HSA:7173] [KO:K00431]
      D07231 Methylthiouracil (INN)
      D00562 Propylthiouracil (JP19/USP/INN)
      D07519 Benzylthiouracil
      D07616 Carbimazole (INN)
      D00401 Methimazole (USP)
  Peroxygenase [EC:1.11.2.-]
    MPO [HSA:4353] [KO:K10789]
      D11684 Verdiperstat (USAN/INN)
      D12647 Mitiperstat (USAN/INN)
  Dioxygenases [EC:1.13.11.-]
    HPD [HSA:3242] [KO:K00457]
      D05177 Nitisinone (JAN/USAN/INN)
    ALOX15 [HSA:246] [KO:K00460]
      D12510 Utreloxastat (JAN/USAN/INN)
    ALOX5 [HSA:240] [KO:K00461]
      D07516 Benzydamine (INN)
      D01410 Benzydamine hydrochloride (JAN/USAN)
      D07517 Benzydamine salicylate
      D03080 Benoxaprofen (USAN/INN)
      D01773 Oxatomide (JAN/USAN/INN)
      D00414 Zileuton (USP/INN)
      D03010 Atreleuton (USAN/INN)
      D03652 Darbufelone mesylate (USAN)
      D03882 Docebenone (USAN/INN)
      D03990 Enazadrem phosphate (USAN)
      D04151 Fenleuton (USAN/INN)
      D04770 Lonapalene (USAN)
      D05498 Piriprost (USAN/INN)
      D05499 Piriprost potassium (USAN)
      D06017 Tebufelone (USAN/INN)
      D06075 Tepoxalin (USAN/INN)
      D09667 Setileuton (USAN/INN)
      D09850 Linazolast (JAN)
    IDO [HSA:3620 169355] [KO:K00463]
      D10640 Indoximod (USAN/INN)
    IDO1 [HSA:3620] [KO:K00463]
      D11049 Epacadostat (JAN/USAN/INN)
      D11255 Navoximod (USAN/INN)
      D11412 Linrodostat (USAN/INN)
      D11413 Linrodostat mesylate (USAN)
  Prolyl 4-hydroxylase [EC:1.14.11.2]
    P4HA [HSA:5033 8974 283208] [KO:K00472]
      D04793 Lufironil (USAN/INN)
  HIF hydroxylase [EC:1.14.11.29]
    EGLN (HPH) [HSA:54583 112398 112399] [KO:K09592]
      D10593 Roxadustat (JAN/USAN/INN)
      D10874 Daprodustat (JAN/USAN/INN)
      D11078 Vadadustat (JAN/USAN/INN)
      D12122 Molidustat (USAN/INN)
      D11273 Molidustat sodium (JAN/USAN)
      D11523 Enarodustat (JAN)
    EGLN1 (PHD2) [HSA:54583] [KO:K09592]
      D13279 Garutadustat (USAN)
    EGLN2 (PHD1) [HSA:112398] [KO:K09592]
      D13279 Garutadustat (USAN)
  Nitic oxide synthase [EC:1.14.13.39]
    NOS [HSA:4842 4843 4846] [KO:K13240 K13241 K13242]
      D05479 Pimagedine hydrochloride (USAN)
      D09018 Tilarginine acetate (USAN)
    NOS2 [HSA:4843] [KO:K13241]
      D10386 Cindunistat (USAN/INN)
      D10419 Cindunistat hydrochloride maleate (USAN)
  Cytochrome P450 [EC:1.14.14.-]
    CYP3A [HSA:1551 1576 1577 64816] [KO:K17691 K17689 K17690 K17692]
      D09881 Cobicistat (JAN/USAN/INN)
    CYP19A1 (ARO) [HSA:1588] [KO:K07434]
      D00574 Aminoglutethimide (USP/INN)
      D07260 Formestane (INN)
      D00960 Anastrozole (JP19/USP/INN)
      D00964 Letrozole (JAN/USP/INN)
      D03786 Vorozole (USAN/INN)
      D00963 Exemestane (JAN/USP/INN)
      D00153 Testolactone (USP/INN)
      D02451 Fadrozole hydrochloride (USAN)
      D03749 Plomestane (USAN/INN)
      D03778 Fadrozole hydrochloride hydrate (JAN)
      D03781 Liarozole fumarate (USAN)
      D03784 Liarozole hydrochloride (USAN)
      D05746 Rogletimide (USAN/INN)
      D07940 Fadrozole (INN)
    CYP17A1 [HSA:1586] [KO:K00512]
      D10950 Levoketoconazole (USAN/INN)
      D00420 Mitotane (JAN/USP/INN)
      D09701 Abiraterone acetate (JAN/USP)
      D10125 Galeterone (USAN)
      D10146 Orteronel (JAN/USAN)
    CYP46A1 [HSA:10858] [KO:K07440]
      D11590 Soticlestat (JAN/USAN/INN)
    CYP51A1 [HSA:1595] [KO:K05917]
      D03025 Azalanstat dihydrochloride (USAN)
    CYP11B1 [HSA:1584] [KO:K00497]
      D10950 Levoketoconazole (USAN/INN)
      D00410 Metyrapone (JP19/USP/INN)
      D05019 Metyrapone tartrate (USAN)
    CYP11B2 [HSA:1585] [KO:K07433]
      D12789 Baxdrostat (JAN/USAN/INN)
      D11061 Osilodrostat (USAN/INN)
      D11062 Osilodrostat phosphate (JAN/USAN)
      D12773 Lorundrostat (USAN/INN)
      D12774 Lorundrostat hydrobromide (USAN)
      D13192 Vicadrostat (USAN/INN)
    CYP11A1 [HSA:1583] [KO:K00498]
      D10950 Levoketoconazole (USAN/INN)
      D13110 Opevesostat (USAN/INN)
      D13111 Opevesostat tosylate (USAN)
    CYP26 [HSA:1592 56603 340665] [KO:K07437 K12664 K12665]
      D09385 Talarozole (USAN/INN)
  Other monooxygenases [EC:1.14.16.- 1.14.17.- 1.14.18.-]
    PAH* [HSA_VAR:5053v1] [HSA:5053] [KO:K00500]
      D11077 Pegvaliase (INN)
    TH [HSA:7054] [KO:K00501]
      D00762 Metyrosine (USP)
    TPH [HSA:7166 121278] [KO:K00502]
      D09973 Telotristat (USAN/INN)
      D09974 Telotristat ethyl (USAN)
      D09975 Telotristat etiprate (USAN)
    TPH1 [HSA:7166] [KO:K00502]
      D11317 Rodatristat (USAN)
      D11318 Rodatristat ethyl (USAN)
    DBH [HSA:1621] [KO:K00503]
      D03787 Nepicastat hydrochloride (USAN)
    TYR [HSA:7299] [KO:K00505]
      D00073 Hydroquinone (USP)
    HMOX [HSA:3162 3163] [KO:K00510 K21418]
      D05922 Stannsoporfin (USAN/INN)
  Prostaglandin synthase [EC:1.14.99.1]
    PTGS1 (COX1) [HSA:5742] [KO:K00509]
      D07516 Benzydamine (INN)
      D01410 Benzydamine hydrochloride (JAN/USAN)
      D07517 Benzydamine salicylate
      D00109 Aspirin (JP19/USP)
      D05181 Aspirin aluminum (JP19)
      D07579 Aspirin calcium salt
      D07580 Aspirin DL-lysine (JAN)
      D07581 Aspirin magnesium salt
      D07582 Aspirin sodium
      D12595 Aspirin trelamine (USAN)
      D12596 Aspirin trelamine hydrochloride (USAN)
      D07141 Indobufen (INN)
      D07421 Aloxiprin (INN)
      D07142 Triflusal (INN)
      D00141 Indomethacin (USP)
      D01565 Indometacin farnesil (JAN)
      D02110 Indomethacin sodium (USP)
      D00126 Ibuprofen (JP19/USP/INN)
      D01122 Ibuprofen piconol (JP19/USAN)
      D04490 Ibuprofen aluminum (USAN)
      D06606 Ibuprofen lysine (USAN)

Name of this hierarchy: Target-based Classification of Drugs
KEGG BRITE hierarchy br08310
